A KEGG ortholog group

## Functional classification
KEGG Orthology (KO) > Brite Hierarchies > Protein families: metabolism > Protein kinases
Enzymes > 2. Transferases > 2.7  Transferring phosphorus-containing groups > 2.7.11  Protein-serine/threonine kinases > 2.7.11.1  non-specific serine/threonine protein kinase
Protein kinases > Serine/threonine kinases: AGC group > Other

The ortholog described above: uncharacterized serine/threonine-protein kinase SgK494
KEGG ortholog K17529
Symbol: SGK494
EC: 2.7.11.1

## Genes in model organisms
Homo sapiens (human): RSKR
Mus musculus (house mouse): Rskr
Drosophila melanogaster (fruit fly): S6KL
Caenorhabditis elegans (nematode): F31E3.2
Rattus norvegicus (rat): Rskr
Danio rerio (zebrafish): rskrb

## References
Zhu W and Hanes SD. Identification of drosophila bicoid-interacting proteins using a custom two-hybrid selection. Gene 245:329-39 (2000) doi:10.1016/s0378-1119(00)00048-2
Zhao G et al. Drosophila S6 Kinase like inhibits neuromuscular junction growth by downregulating the BMP receptor thickveins. PLoS Genet 11:e1004984 (2015) doi:10.1371/journal.pgen.1004984
